# (2E,6E)-farnesyl diphosphate lyase (cyclizing, (-)-beta-santalene-forming)
KEGG reaction R10734

Equation
trans,trans-Farnesyl diphosphate <=> beta-Santalene + Diphosphate

Compounds
Diphosphate (C00013, H4P2O7)
trans,trans-Farnesyl diphosphate (C00448, C15H28O7P2)
beta-Santalene (C09718, C15H24)

Substrate-product pairs
trans,trans-Farnesyl diphosphate / beta-Santalene (RC03263)

Enzymes
beta-santalene synthase (EC 4.2.3.83)

Cross-references
RHEA: 31434
